Metabolic regulators of microglial phenotype and function
Microglia and macrophage metabolism in CNS injury and disease: the role of immunometabolism in neurodegeneration and neurotrauma. Nicholas A Devanney, et al. Exp Neurol. ;329:113310-113310. PMC7237336, F1

Highlighted metabolic processes were estimated from primary research papers focused on microglia and referenced in the text. CI-CV, complexes I-V; G-6-phosphate, glucose-6-phosphate; G6PDH, glucose-6-phosphate dehydrogenase; GLUT, glucose transport; HK2, hexokinase-2; LDH, lactate dehydrogenase; NADPH, Nicotinamide adenine dinucleotide phosphate; NOX, NADPH Oxidase; OXPHOS, oxidative phosphorylation; PDH, pyruvate dehydrogenase; PFK, phosphofructokinases; PPP, pentose phosphate pathway; ROS, reactive oxygen species; TCA, tricarboxylic acid.
